MNXR151821: (5-L-glutamyl)-L-amino-acid gamma-glutamyl cyclotransferase (5-oxoproline-forming)

Reaction: an L-alpha-amino acid (MNXM381) + 5-oxo-L-proline (MNXM722719) = an alpha-(gamma-L-glutamyl)-L-amino acid (MNXM730664)
Not balanced or not checked.
EC numbers: 4.3.2.9 (gamma-glutamylcyclotransferase)

The same reaction in each source database:
- KEGG R03749 ((5-L-glutamyl)-L-amino-acid gamma-glutamyl cyclotransferase (5-oxoproline-forming)): (5-L-Glutamyl)-L-amino acid <=> 5-Oxoproline + L-Amino acid
- MetaCyc GAMMA-GLUTAMYLCYCLOTRANSFERASE-RXN: an alpha-(gamma-L-glutamyl)-L-amino acid => an L-amino acid + 5-oxo-L-proline
- Rhea 20505: an alpha-(gamma-L-glutamyl)-L-amino acid = 5-oxo-L-proline + an L-alpha-amino acid
